Relations of Homo sapiens HELLS in PhosphoSitePlus, through Pathway Commons

HELLS has its phosphorylation controlled by MAPK1 [PMID 20860994, 21406692, 21712546, 21983960, 23186163, 23312004 and 7 more].